Fgr
Rattus norvegicus, iPTMnet

Note: the organism is that of the substrates

Substrates (phosphorylation sites) (1):
- Fgr (FGR proto-oncogene, Src family tyrosine kinase): Y400 (UniProt); PMID 7515063
